Automatic matches of the figure's words to Homo sapiens gene names (unchecked): VEGFC, ARNT, MAPK12, HIF1A, MAPK8, PGF, MAPK9, MAPK1, VEGFD, MAPK13, VEGFB, MAPK10, MAPK3, VEGFA, MAPK14, MAPK11

Caption: A signaling model for the effect of morphine on hypoxia-induced HIF-1α. Based on our current findings we propose that morphine alters the hypoxic activation of the p38 MAPK signaling pathway. Hypoxia increased p38 MAPK activity, resulting in decreased HIF-1α hydroxylation and increased phosphorylation leading to an increased HIF-1α nuclear accumulation. Morphine treatment reduced hypoxia induced MAPK p38 and thus HIF-1 activation.
Paper: Morphine Suppresses Tumor Angiogenesis through a HIF-1α/p38MAPK Pathway. Lisa Koodie, et al. Am J Pathol. 2010 Aug;177(2):984-997. PMC2913371, F8
Pathway figure: Signaling model for the effect of morphine on hypoxia-induced HIF-1A
